UBA52-RPS27A-UBB-UBC
Homo sapiens, PhosphoSitePlus regulatory sites

Protein type: Ubiquitin-like modifier
UniProt: P62988

Modified sites with a known effect (12):
- K6 ubiquitylation: __MQIFVkTLTGKTI | domain ubiquitin | function: protein degradation; molecular association, regulation; ubiquitination | process: transcription, induced | protein binding: WRNIP1 (induced); TOM20 (disrupted) | other binding: DNA (induced) | PMID 17550899; 32075857; 35659652; 37495109
- K6 acetylation: __MQIFVkTLTGKTI | domain ubiquitin | function: protein degradation; molecular association, regulation; ubiquitination | protein binding: UBE2V1 (induced) | note: inhibits polyubiquitin chain elongation | PMID 15790562; 25527407
- K11 ubiquitylation: FVKTLTGkTITLEVE | domain ubiquitin | function: protein degradation; molecular association, regulation; ubiquitination | process: DNA repair, induced; autophagy, induced; transcription, induced; signaling pathway regulation | protein binding: LC3B (induced); ubiquitin (induced); Cezanne (induced); PSMD5 (induced) | other binding: DNA (induced) | note: TRIM26 enhances TLRs-induced NF-kB and MAPK signaling.; polyubiquitylation at multiple sites including K120, and monoubiquitylation leads to activation of transcription,  K11-linked and K11/K48-branched chains-active APC/C, accumulated at specific genes in mitotic hESCs  co-occupied by WDR5 and TBP; BAP37 promotes ef?cient mitophagy | PMID 18613717; 29871913; 31937588; 32076268; 33824312; 34017102; 36379251; 8576261
- S20 phosphorylation: ITLEVEPsDTIENVK | domain ubiquitin | function: enzymatic activity, induced | PMID 27425610
- K27 ubiquitylation: SDTIENVkAKIQDKE | domain ubiquitin | function: protein degradation; protein stabilization; molecular association, regulation; enzymatic activity, induced; phosphorylation; activity, induced; ubiquitination; intracellular localization; protein conformation | process: cell differentiation, inhibited; cell cycle regulation; carcinogenesis, inhibited; cell growth, inhibited; transcription, induced; signaling pathway regulation; DNA repair, induced; autophagy, induced; transcription, inhibited | protein binding: CALCOCO2 (induced); NEK7 (induced); NLRP3 (induced); SHP-1 (disrupted) | note: MRE11A promotes its exonuclease activity | PMID 15466860; 30631154; 30741923; 31127032; 31304625; 31862882; 32476569; 34362877; 35238669; 35918322; 35982175; 36343628; 36563124; 37575012
- K29 ubiquitylation: TIENVKAkIQDKEGI | domain ubiquitin | function: activity, induced; protein degradation; ubiquitination; protein conformation | process: cell cycle regulation; DNA repair, induced; endocytosis, induced; cell growth, induced; cell growth, inhibited; transcription, induced; transcription, inhibited | note: RNA processing, proteotoxic stress induced K29-linked ubiquitination, reducing K29-linked ubiquitination led to cell cycle arrest, TBK1, PLK1, INCENP and MLKP1 as potential substrates of K29-linked ubiquitination during  midbody assembly;  USP16 regulates T cell proliferation and cell-cycle entry; Ubiquitination of PPP3CB  impairs NFAT recruitment and transcription of NFAT-targeted genes; MRE11A promotes its exonuclease activity; USP39 reverses K29-linked polyubiquitination of Cyclin B1 at K242 and reverses its downstream effects ;  promotes loop 1?loop 7 interaction, cholesterol biosynthesis; clathrin-mediated endocytosis, poly-Ub chain binds to Lys8 at the intracellular N-terminal domain, degradation depends  on the poly-ubiquitination of K8; CACNA1C degradation | PMID 31012223; 31135381; 31902824; 32054686; 34239127; 36563124; 37302347
- K33 ubiquitylation: VKAKIQDkEGIPPDQ | domain ubiquitin | function: molecular association, regulation; ubiquitination; intracellular localization | process: autophagy, induced; exocytosis, induced; signaling pathway regulation | protein binding: LC3B (induced); TBK1 (induced) | note: recruitment of RCC2 to BCVs and the formation of the TRAF3?RCC2?RalA complex; BAP37 promotes ef?cient mitophagy ; downregulation by HIV-1 Nef,  required for SERINC5 anti-HIV-1 activity;  bacterial transcytosis and exocytosis in HBMECs; interaction between TRAF3 and Avibirnavirus VP3 was enhanced in KEK293T cells overexpressing K33 ubiquitin, TRAF3 K154 is necessary for VP3 to downregulate IFN-beta production | PMID 33975961; 35474067; 36379251; 37733740
- K48 ubiquitylation: QRLIFAGkQLEDGRT | domain ubiquitin | function: protein degradation; protein stabilization; molecular association, regulation; ubiquitination; intracellular localization; activity, inhibited; protein conformation | process: cell cycle regulation; apoptosis, altered; carcinogenesis, induced; apoptosis, induced; cell motility, inhibited; signaling pathway regulation; cell growth, induced; transcription, inhibited; cell growth, altered; carcinogenesis, inhibited; cell growth, inhibited; transcription, induced; transcription, altered; DNA repair, induced; autophagy, induced; cell differentiation, induced; apoptosis, inhibited; cytoskeletal reorganization | protein binding: ALDH2 (induced); Cezanne (induced); KEAP1 (induced); ZO1 (induced); ubiquitin (induced); occludin (induced); SQSTM1 (induced); nsp3-pp1a-pp1ab (induced); TAB2 (induced); NPL4 (induced); ADRM1 (induced); GRP78 (induced); PSMD5 (induced) | note: HDAC inhibition induces acetylation Ku70 and c-FLIPL ubiquitination and proteasomal degradation and enhanced neuroblastoma apoptosis; inhibits NPC metastasis in vivo;  modulates cell survival and apoptosis under genotoxic insults; USP13 enhances p62/SQSTM1 oligomerization; USP10 to suppress PARP1 degradation by removing its K48-linked polyubiquitin at K425. AEG-1-mediated HR pathway for DSBs repair; USP7 significantly reduced the survival rate  in cisplatin and doxorubicin concentration-dependent manner; promotes Mcl-1 K48-linked polyubiquitination and degradation | PMID 18326498; 18613717; 18724939; 19858201; 19935683; 2174883; 26471729; 29378950; 30647455; 30714168; 30867293; 31042464; 31076633; 31167788; 31346036; 31366726; 31413110; 31451788; 31534008; 31548378; 31796886; 31802035; 31900278; 31937588; 32076268; 32160516; 32164484; 32366851; 32575755; 32726803; 32845033; 33082516; 33196940; 33565245; 33568778; 34220184; 35064336; 35110531; 35354308; 35474067; 35638730; 35732617; 35770730; 35843886; 35858925; 36115849; 36261549; 36271315; 36291162; 36681779; 37081042; 37259388; 37771771; 37776917; 37838281; 37957138; 38102610; 38129382; 38191501; 8576261
- K48 acetylation: QRLIFAGkQLEDGRT | domain ubiquitin | function: protein degradation; molecular association, regulation; ubiquitination | protein binding: UBE2V1 (induced) | note: inhibits polyubiquitin chain elongation; substrate degradation in ubiquitin mediated proteolysis | PMID 2160452; 25527407
- S57 phosphorylation: LEDGRTLsDYNIQKE | domain ubiquitin | function: enzymatic activity, induced | note: modest effects on UBE3C ligase activity | PMID 27425610
- K63 ubiquitylation: LSDYNIQkESTLHLV | domain ubiquitin | function: receptor internalization, induced; protein degradation; protein stabilization; molecular association, regulation; enzymatic activity, inhibited; phosphorylation; enzymatic activity, induced; activity, induced; ubiquitination; intracellular localization | process: cell cycle regulation; carcinogenesis, induced; apoptosis, induced; cell motility, induced; cell adhesion, induced; cell motility, inhibited; signaling pathway regulation; cell growth, induced; DNA repair, inhibited; transcription, inhibited; cell growth, altered; carcinogenesis, inhibited; cell growth, inhibited; transcription, induced; transcription, altered; DNA repair, induced; endocytosis, induced; autophagy, induced; cell differentiation, induced; apoptosis, inhibited; autophagy, inhibited | protein binding: CTNNB1 (disrupted); TAK1 (induced); ubiquitin (disrupted); SHMT2 (induced); LATS1 (disrupted); IKKG (induced); TRIM21 (induced); RAP80 (induced); CALCOCO2 (induced); PYGO1 (disrupted); TAB2 (induced); TRAF2 (induced); UBL4A (induced); Cezanne (induced); NPL4 (disrupted); KEAP1 (induced); LC3A (disrupted); SQSTM1 (induced) | other binding: DNA (induced); DNA (disrupted) | note: enhances PRC2 stability and T487 phosphorylation; K139 ubiquitylation promotes cell proliferation and motility-migration and metastasis; facilitates ERGIC1 transcription, IFNGR1 stabilization to activate IFN-gamma signaling, LSD1 and PD-1 inhibitors in treating lung cancer;  HDAC inhibition induces acetylation Ku70 and c-FLIPL ubiquitination and proteasomal degradation and enhanced neuroblastoma apoptosis;  K139 is critical for its binding to TRAF2 and activation of the NF-kB pathways leading to proliferation and migration; USP13 enhances p62/SQSTM1 oligomerization | PMID 11460167; 18212250; 18326498; 18613717; 19854138; 19854139; 19858201; 19935683; 21102657; 26471729; 28458162; 29378950; 29871913; 30367038; 30918126; 30929559; 30931944; 31042464; 31070797; 31073027; 31127032; 31182807; 31269432; 31451677; 31619538; 31902824; 31937588; 31999304; 32051553; 32453758; 32679077; 33067265; 33196940; 33710666; 35064336; 35100065; 35110531; 35316220; 35503863; 35792897; 35853811; 35856559; 35864951; 35918322; 35938958; 36088509; 36115849; 36289618; 36473924; 36739437; 37027301; 37330913; 37366613; 37450367; 37776917; 37957138; 37979167; 38031139
- S65 phosphorylation: DYNIQKEsTLHLVLR | domain ubiquitin | function: activity, induced; protein degradation; molecular association, regulation; ubiquitination; intracellular localization; protein conformation; enzymatic activity, induced | process: autophagy, induced | protein binding: optineurin (disrupted); ubiquitin (induced); PARK2 (induced) | note: induces mitophagy; p-S65 ubiquitin and downstream Parkin-dependent mitophagy, counteracted by PPEF2 | PMID 24660806; 24751536; 24784582; 25527291; 25847540; 25969509; 26161729; 26254304; 26260794; 27035970; 27425610; 28611216; 29133469; 29995846; 31801089; 33161305; 34706234
